Reaction: UDP (MNXM1102128) + a beta-D-galactosyl-(1->3)-N-acetyl-beta-D-glucosaminyl derivative (MNXM730683) = UDP-alpha-D-galactose (MNXM1104754) + N-Acetyl-beta-D-glucosaminide (MNXM731264)
Not balanced or not checked.
Compounds:
- UDP (MNXM1102128; chebi:58223), C9H11N2O12P2, charge -3, SMILES O=C1C=CN([C@@H]2O[C@H](COP(=O)([O-])OP(=O)([O-])[O-])[C@@H](O)[C@H]2O)C(=O)N1
- a beta-D-galactosyl-(1->3)-N-acetyl-beta-D-glucosaminyl derivative (MNXM730683; chebi:133506), C14H24NO11*, charge 0, SMILES [*]O[C@@H]1O[C@H](CO)[C@@H](O)[C@H](O[C@@H]2O[C@H](CO)[C@H](O)[C@H](O)[C@H]2O)[C@H]1NC(C)=O
- UDP-alpha-D-galactose (MNXM1104754; chebi:66914), C15H22N2O17P2, charge -2, SMILES O=C1C=CN([C@@H]2O[C@H](COP(=O)([O-])OP(=O)([O-])O[C@H]3O[C@H](CO)[C@H](O)[C@H](O)[C@H]3O)[C@@H](O)[C@H]2O)C(=O)N1
- N-Acetyl-beta-D-glucosaminide (MNXM731264; keggC:C03518), C8H14NO6*, charge 0, SMILES [*]O[C@@H]1O[C@H](CO)[C@@H](O)[C@H](O)[C@H]1NC(C)=O

The same reaction in each source database:
- KEGG: UDP-alpha-D-galactose + N-Acetyl-beta-D-glucosaminide <=> UDP + 1,3-beta-D-Galactosyl-N-acetyl-D-glucosaminyl-R

Names: UDP-alpha-D-galactose:N-acetyl-beta-D-glucosaminyl-R 3-beta-D-galactosyltransferase; N-acetyl-beta-D-glucosaminide beta-(1,3)-galactosyltransferase
EC numbers: 2.4.1.86 (N-acetyl-beta-D-glucosaminide beta-(1,3)-galactosyltransferase)
Source identifiers: KEGG R11714
MetaNetX MNXR163451
